Reaction: UDP-N-acetyl-D-galactosamine + Polypeptide <-> UDP + N-Acetyl-D-galactosaminyl-polypeptide (SABIO-RK)
KEGG Reaction: R02183
MetaNetX Reaction: MNXR147550

Drosophila melanogaster: polypeptide N-acetylgalactosaminyltransferase (EC 2.4.1.41).
  - Polypeptide + UDP-N-acetyl-D-galactosamine => UDP + N-Acetyl-D-galactosaminyl-polypeptide; recombinant; pH 7.4; Km(Polypeptide) 0.00035 ± 0.00013 M, concentration(UDP-N-acetyl-D-galactosamine) 0.0001 M, concentration(Polypeptide) 6e-09 to 0.0008 M
Drosophila melanogaster: polypeptide N-acetylgalactosaminyltransferase (EC 2.4.1.41), Pgant35A (Q8MVS5). Source: Functional conservation of subfamilies of putative UDP-N-acetylgalactosamine:polypeptide N-acetylgalactosaminyltransferases in Drosophila, Caenorhabditis elegans, and mammals. One subfamily composed of l(2)35Aa is essential in Drosophila (PMID 11925450).
  - UDP-N-acetyl-D-galactosamine + Polypeptide => N-Acetyl-D-galactosaminyl-polypeptide + UDP; recombinant; pH 7.4; concentration(Polypeptide) 0.0005 M, Km(UDP-N-acetyl-D-galactosamine) 8.5e-06 ± 1.2e-06 M, concentration(UDP-N-acetyl-D-galactosamine) 0 to 0.0001 M
Homo sapiens: polypeptide N-acetylgalactosaminyltransferase (EC 2.4.1.41).
  - UDP-N-acetyl-D-galactosamine + Polypeptide => N-Acetyl-D-galactosaminyl-polypeptide + UDP; recombinant; pH 7.4; concentration(Polypeptide) 0.0005 M, Km(UDP-N-acetyl-D-galactosamine) 2.53e-05 ± 1.6e-06 M, concentration(UDP-N-acetyl-D-galactosamine) 0 to 0.0001 M
  - Polypeptide + UDP-N-acetyl-D-galactosamine => N-Acetyl-D-galactosaminyl-polypeptide + UDP; recombinant; pH 7.4; concentration(Polypeptide) 6e-09 to 0.0008 M, Km(Polypeptide) 0.00067 ± 0.00011 M, concentration(UDP-N-acetyl-D-galactosamine) 0.0001 M
Also curated for: Homo sapiens EC 2.4.1.41 polypeptide N-acetylgalactosaminyltransferase (PMID 11925450).